One subsystem of iJN1463, a genome-scale metabolic model of Pseudomonas putida KT2440: 155 reactions and 29 genes (part 2 of 2).

79. 2 acyl acyl carrier protein glycerophospho glycerol acyltransferase  n C160
   2-Acyl-sn-glycero-3-phosphoethanolamine (n-C18:0) + Octadecanoyl-ACP (n-C18:0ACP) -> Acyl carrier protein + Phosphatidylethanolamine (dioctadecanoyl, n-C18:0)  (cytosol)
   Genes: PP_1700

80. Apolipoprotein N acyltransferase  phosphatidylethanolamine  periplasm
   Applipoprotein + Phosphatidylethanolamine (dioctadec-11-enoyl, n-C18:1) -> 2-Acyl-sn-glycero-3-phosphoethanolamine (n-C18:1) + Lipoprotein acylated C181  (periplasm)
   Genes: lnt [PP_4790] and PP_5226

81. 2-Acyl-sn-glycero-3-phosphoethanolamine (n-C18:1) transporter via facilitated diffusion (periplasm)
   2-Acyl-sn-glycero-3-phosphoethanolamine (n-C18:1) [periplasm] -> 2-Acyl-sn-glycero-3-phosphoethanolamine (n-C18:1) [cytosol]
   Genes: PP_1700
   MetaNetX MNXR94756

82. 2 acyl acyl carrier protein glycerophospho glycerol acyltransferase  n C160
   2-Acyl-sn-glycero-3-phosphoethanolamine (n-C18:1) + Cis-octadec-11-enoyl-[acyl-carrier protein] (n-C18:1) -> Acyl carrier protein + Phosphatidylethanolamine (dioctadec-11-enoyl, n-C18:1)  (cytosol)
   Genes: PP_1700

83. D-Glyceraldehyde dehydrogenase, EC 1.2.1.3
   D-Glyceraldehyde + H2O + NAD+ <-> (R)-Glycerate + 2 H+ + NADH  (cytosol)
   Genes: aldB-I [PP_0545] or PP_2694
   Rhea 30786, 30783; KEGG R01752; MetaNetX MNXR100310

84. Glycerophosphodiester phosphodiesterase (Glycerophosphoethanolamine), EC 3.1.4.46, 3.1.4.2
   Sn-Glycero-3-phosphoethanolamine + H2O -> Ethanolamine + Glycerol 3-phosphate + H+  (cytosol)
   Genes: ugpQ [PP_2152]
   Rhea 29320, 29322; KEGG R01470; MetaNetX MNXR100411

85. Glycerol-3-phosphate acyltransferase (C12:0), EC 2.3.1.15
   Dodecanoyl-ACP (n-C12:0ACP) + Glycerol 3-phosphate -> 1-dodecanoyl-sn-glycerol 3-phosphate + Acyl carrier protein  (cytosol)
   Genes: plsB [PP_1520]
   MetaNetX MNXR99854

86. Glycerol-3-phosphate acyltransferase (C14:0), EC 2.3.1.15
   Glycerol 3-phosphate + Myristoyl-ACP (n-C14:0ACP) -> 1-tetradecanoyl-sn-glycerol 3-phosphate + Acyl carrier protein  (cytosol)
   Genes: plsB [PP_1520]
   MetaNetX MNXR99855

87. Glycerol-3-phosphate acyltransferase (C14:1), EC 2.3.1.15
   Glycerol 3-phosphate + Cis-tetradec-7-enoyl-[acyl-carrier protein] (n-C14:1) -> 1-tetradec-7-enoyl-sn-glycerol 3-phosphate + Acyl carrier protein  (cytosol)
   Genes: plsB [PP_1520]
   MetaNetX MNXR99856

88. Glycerol-3-phosphate acyltransferase (C16:0), EC 2.3.1.15
   Glycerol 3-phosphate + Palmitoyl-ACP (n-C16:0ACP) -> 1-hexadecanoyl-sn-glycerol 3-phosphate + Acyl carrier protein  (cytosol)
   Genes: plsB [PP_1520]
   MetaNetX MNXR99857

89. Glycerol-3-phosphate acyltransferase (C16:1), EC 2.3.1.15
   Glycerol 3-phosphate + Cis-hexadec-9-enoyl-[acyl-carrier protein] (n-C16:1) -> 1-hexadec-9-enoyl-sn-glycerol 3-phosphate + Acyl carrier protein  (cytosol)
   Genes: plsB [PP_1520]
   MetaNetX MNXR99859

90. Glycerol-3-phosphate acyltransferase (C18:0), EC 2.3.1.15
   Glycerol 3-phosphate + Octadecanoyl-ACP (n-C18:0ACP) -> 1-octadecanoyl-sn-glycerol 3-phosphate + Acyl carrier protein  (cytosol)
   Genes: plsB [PP_1520]
   MetaNetX MNXR99860

91. Glycerol-3-phosphate acyltransferase (C18:1), EC 2.3.1.15
   Glycerol 3-phosphate + Cis-octadec-11-enoyl-[acyl-carrier protein] (n-C18:1) -> 1-octadec-11-enoyl-sn-glycerol 3-phosphate + Acyl carrier protein  (cytosol)
   Genes: plsB [PP_1520]
   MetaNetX MNXR99862

92. Glycerol-3-phosphate dehydrogenase (NADP), EC 1.1.1.94
   Glycerol 3-phosphate + NADP+ <-> Dihydroxyacetone phosphate + H+ + NADPH  (cytosol)
   Genes: gpsA [PP_4169]
   Rhea 11096, 11099; KEGG R00844; MetaNetX MNXR99877

93. Glycerol-3-phosphate dehydrogenase (ubiquinone-8)
   Glycerol 3-phosphate + Ubiquinone-8 -> Dihydroxyacetone phosphate + Ubiquinol-8  (cytosol)
   Genes: glpD [PP_1073]
   Rhea 28753, 28752; MetaNetX MNXR99880

94. Glycerophosphodiester phosphodiesterase (Glycerophosphoglycerol), EC 3.1.4.46
   Glycerophosphoglycerol + H2O -> Glycerol 3-phosphate + Glycerol + H+  (cytosol)
   Genes: ugpQ [PP_2152]
   MetaNetX MNXR100413

95. Glycerol kinase, EC 2.7.1.30
   ATP + Glycerol -> ADP + Glycerol 3-phosphate + H+  (cytosol)
   Genes: glpK [PP_1075]
   Rhea 21644, 21645; KEGG R00847; MetaNetX MNXR100348

96. Alcohol dehydrogenase (glycerol), EC 1.1.1.72, 1.1.1.21
   D-Glyceraldehyde + H+ + NADH <-> Glycerol + NAD+  (cytosol)
   Genes: aldB-I [PP_0545] or PP_2694 or frmA [PP_1616]
   Rhea 30029, 30027; KEGG R01036; MetaNetX MNXR95709

97. Phosphatidylglycerol phosphate phosphatase (periplasm, n-C14:0), EC 3.1.3.27
   H2O + Phosphatidylglycerophosphate (didodecanoyl, n-C12:0) -> Phosphatidylglycerol (didodecanoyl, n-C12:0) + Phosphate  (periplasm)
   Genes: pgpA [PP_0520]
   MetaNetX MNXR102560

98. Cardiolipin synthase (periplasmic, n-C12:0)
   2 Phosphatidylglycerol (didodecanoyl, n-C12:0) <-> Cardiolipin (tetradodecanoyl, n-C12:0) + Glycerol  (periplasm)
   Genes: clsA [PP_5364] or clsB [PP_3264]
   MetaNetX MNXR96781

99. Cardiolipin hydrolase (periplasm, n-C12:0)
   Cardiolipin (tetradodecanoyl, n-C12:0) + H2O -> H+ + 1,2-didodecanoyl-sn-glycerol 3-phosphate + Phosphatidylglycerol (didodecanoyl, n-C12:0)  (periplasm)
   MetaNetX MNXR96774

100. Cardiolipin synthase (periplasmic, n-C14:0)
   2 Phosphatidylglycerol (ditetradecanoyl, n-C14:0) <-> Cardiolipin (tetratetradecanoyl, n-C14:0) + Glycerol  (periplasm)
   Genes: clsB [PP_3264] or clsA [PP_5364]
   MetaNetX MNXR96782

101. Cardiolipin hydrolase (periplasm, n-C14:0)
   Cardiolipin (tetratetradecanoyl, n-C14:0) + H2O -> H+ + 1,2-ditetradecanoyl-sn-glycerol 3-phosphate + Phosphatidylglycerol (ditetradecanoyl, n-C14:0)  (periplasm)
   MetaNetX MNXR96775

102. Cardiolipin synthase (periplasmic, n-C14:1)
   2 Phosphatidylglycerol (ditetradec-7-enoyl, n-C14:1) <-> Cardiolipin (tetratetradec-7-enoyl, n-C14:1) + Glycerol  (periplasm)
   Genes: clsA [PP_5364] or clsB [PP_3264]
   MetaNetX MNXR96783

103. Cardiolipin hydrolase (periplasm, n-C14:1)
   Cardiolipin (tetratetradec-7-enoyl, n-C14:1) + H2O -> H+ + 1,2-ditetradec-7-enoyl-sn-glycerol 3-phosphate + Phosphatidylglycerol (ditetradec-7-enoyl, n-C14:1)  (periplasm)
   MetaNetX MNXR96776

104. Cardiolipin synthase (periplasmic, n-C16:0)
   2 Phosphatidylglycerol (dihexadecanoyl, n-C16:0) <-> Cardiolipin (tetrahexadecanoyl, n-C16:0) + Glycerol  (periplasm)
   Genes: clsA [PP_5364] or clsB [PP_3264]
   MetaNetX MNXR96784

105. Cardiolipin hydrolase (periplasm, n-C16:0)
   Cardiolipin (tetrahexadecanoyl, n-C16:0) + H2O -> H+ + 1,2-dihexadecanoyl-sn-glycerol 3-phosphate + Phosphatidylglycerol (dihexadecanoyl, n-C16:0)  (periplasm)
   MetaNetX MNXR96777

106. Apolipoprotein N-acyltransferase (phosphatidylglycerol, periplasm)
   Applipoprotein + Phosphatidylglycerol (dihexadecanoyl, n-C16:0) -> 2-Acyl-sn-glycero-3-phosphoglycerol (n-C16:0) + Lipoprotein  (periplasm)
   Genes: lnt [PP_4790] and PP_5226
   MetaNetX MNXR95784

107. 2-Acyl-sn-glycero-3-phosphoglycerol (n-C16:0) transporter via facilitated diffusion (periplasm)
   2-Acyl-sn-glycero-3-phosphoglycerol (n-C16:0) [periplasm] -> 2-Acyl-sn-glycero-3-phosphoglycerol (n-C16:0) [cytosol]
   Genes: PP_1700
   MetaNetX MNXR94767

108. 2 acyl acyl carrier protein glycerophospho glycerol acyltransferase  n C160
   2-Acyl-sn-glycero-3-phosphoglycerol (n-C16:0) + Palmitoyl-ACP (n-C16:0ACP) -> Acyl carrier protein + Phosphatidylglycerol (dihexadecanoyl, n-C16:0)  (cytosol)
   Genes: PP_1700

109. Phospholipase A1 (phosphatidylglycerol, n-C16:0) (periplasm)
   H2O + Phosphatidylglycerol (dihexadecanoyl, n-C16:0) -> 2-Acyl-sn-glycero-3-phosphoglycerol (n-C16:0) + H+ + Hexadecanoate (n-C16:0)  (periplasm)
   MetaNetX MNXR102984

110. Phospholipase A2 (phosphatidylglycerol, n-C16:0) (periplasm)
   H2O + Phosphatidylglycerol (dihexadecanoyl, n-C16:0) -> 1-Acyl-sn-glycero-3-phosphoglycerol (n-C16:0) + H+ + Hexadecanoate (n-C16:0)  (periplasm)
   MetaNetX MNXR103006

111. Lysophospholipase L1 (2-acylglycerophosphoglycerol, n-C16:0) (periplasm)
   1-Acyl-sn-glycero-3-phosphoglycerol (n-C16:0) + H2O -> Glycerophosphoglycerol + H+ + Hexadecanoate (n-C16:0)  (periplasm)
   Genes: tesA [PP_2318]
   MetaNetX MNXR101158

112. Cardiolipin synthase (periplasmic, n-C16:1)
   2 Phosphatidylglycerol (dihexadec-9-enoyl, n-C16:1) <-> Cardiolipin (tetrahexadec-9-enoyl, n-C16:1) + Glycerol  (periplasm)
   Genes: clsA [PP_5364] or clsB [PP_3264]
   MetaNetX MNXR96786

113. Cardiolipin hydrolase (periplasm, n-C16:1)
   Cardiolipin (tetrahexadec-9-enoyl, n-C16:1) + H2O -> H+ + 1,2-dihexadec-9-enoyl-sn-glycerol 3-phosphate + Phosphatidylglycerol (dihexadec-9-enoyl, n-C16:1)  (periplasm)
   MetaNetX MNXR96778

114. Apolipoprotein N acyltransferase  phosphatidylglycerol  periplasm
   Applipoprotein + Phosphatidylglycerol (dihexadec-9-enoyl, n-C16:1) -> 2-Acyl-sn-glycero-3-phosphoglycerol (n-C16:1) + Lipoprotein acylated C161  (periplasm)
   Genes: lnt [PP_4790] and PP_5226

115. 2-Acyl-sn-glycero-3-phosphoglycerol (n-C16:1) transporter via facilitated diffusion (periplasm)
   2-Acyl-sn-glycero-3-phosphoglycerol (n-C16:1) [periplasm] -> 2-Acyl-sn-glycero-3-phosphoglycerol (n-C16:1) [cytosol]
   Genes: PP_1700
   MetaNetX MNXR94768

116. 2 acyl acyl carrier protein glycerophospho glycerol acyltransferase  n C160
   2-Acyl-sn-glycero-3-phosphoglycerol (n-C16:1) + Cis-hexadec-9-enoyl-[acyl-carrier protein] (n-C16:1) -> Acyl carrier protein + Phosphatidylglycerol (dihexadec-9-enoyl, n-C16:1)  (cytosol)
   Genes: PP_1700

117. Phospholipase A1 (phosphatidylglycerol, n-C16:1) (periplasm)
   H2O + Phosphatidylglycerol (dihexadec-9-enoyl, n-C16:1) -> 2-Acyl-sn-glycero-3-phosphoglycerol (n-C16:1) + H+ + Hexadecenoate (n-C16:1)  (periplasm)
   MetaNetX MNXR102985

118. Phospholipase A2 (phosphatidylglycerol, n-C16:1) (periplasm)
   H2O + Phosphatidylglycerol (dihexadec-9-enoyl, n-C16:1) -> 1-Acyl-sn-glycero-3-phosphoglycerol (n-C16:1) + H+ + Hexadecenoate (n-C16:1)  (periplasm)
   MetaNetX MNXR103007

119. Lysophospholipase L1 (2-acylglycerophosphoglycerol, n-C16:1) (periplasm)
   1-Acyl-sn-glycero-3-phosphoglycerol (n-C16:1) + H2O -> Glycerophosphoglycerol + H+ + Hexadecenoate (n-C16:1)  (periplasm)
   Genes: tesA [PP_2318]
   MetaNetX MNXR101159

120. Cardiolipin synthase (periplasmic, n-C18:0)
   2 Phosphatidylglycerol (dioctadecanoyl, n-C18:0) <-> Cardiolipin (tetraoctadecanoyl, n-C18:0) + Glycerol  (periplasm)
   Genes: clsA [PP_5364] or clsB [PP_3264]
   MetaNetX MNXR96787

121. Cardiolipin hydrolase (periplasm, n-C18:0)
   Cardiolipin (tetraoctadecanoyl, n-C18:0) + H2O -> H+ + 1,2-dioctadecanoyl-sn-glycerol 3-phosphate + Phosphatidylglycerol (dioctadecanoyl, n-C18:0)  (periplasm)
   MetaNetX MNXR96779

122. Apolipoprotein N acyltransferase  phosphatidylglycerol  periplasm
   Applipoprotein + Phosphatidylglycerol (dioctadecanoyl, n-C18:0) -> 2-Acyl-sn-glycero-3-phosphoglycerol (n-C18:0) + Lipoprotein acylated C180  (periplasm)
   Genes: lnt [PP_4790] and PP_5226

123. 2-Acyl-sn-glycero-3-phosphoglycerol (n-C18:0) transporter via facilitated diffusion (periplasm)
   2-Acyl-sn-glycero-3-phosphoglycerol (n-C18:0) [periplasm] -> 2-Acyl-sn-glycero-3-phosphoglycerol (n-C18:0) [cytosol]
   Genes: PP_1700
   MetaNetX MNXR94769

124. 2 acyl acyl carrier protein glycerophospho glycerol acyltransferase  n C160
   2-Acyl-sn-glycero-3-phosphoglycerol (n-C18:0) + Octadecanoyl-ACP (n-C18:0ACP) -> Acyl carrier protein + Phosphatidylglycerol (dioctadecanoyl, n-C18:0)  (cytosol)
   Genes: PP_1700

125. Phospholipase A1 (phosphatidylglycerol, n-C18:0) (periplasm)
   H2O + Phosphatidylglycerol (dioctadecanoyl, n-C18:0) -> 2-Acyl-sn-glycero-3-phosphoglycerol (n-C18:0) + H+ + Octadecanoate (n-C18:0)  (periplasm)
   MetaNetX MNXR102986

126. Phospholipase A2 (phosphatidylglycerol, n-C18:0) (periplasm)
   H2O + Phosphatidylglycerol (dioctadecanoyl, n-C18:0) -> 1-Acyl-sn-glycero-3-phosphoglycerol (n-C18:0) + H+ + Octadecanoate (n-C18:0)  (periplasm)
   MetaNetX MNXR103008

127. Lysophospholipase L1 (2-acylglycerophosphoglycerol, n-C18:0) (periplasm)
   1-Acyl-sn-glycero-3-phosphoglycerol (n-C18:0) + H2O -> Glycerophosphoglycerol + H+ + Octadecanoate (n-C18:0)  (periplasm)
   Genes: tesA [PP_2318]
   MetaNetX MNXR101160

128. Cardiolipin synthase (periplasmic, n-C18:1)
   2 Phosphatidylglycerol (dioctadec-11-enoyl, n-C18:1) <-> Cardiolipin (tetraoctadec-11-enoyl, n-C18:1) + Glycerol  (periplasm)
   Genes: clsA [PP_5364] or clsB [PP_3264]
   MetaNetX MNXR96788

129. Cardiolipin hydrolase (periplasm, n-C18:1)
   Cardiolipin (tetraoctadec-11-enoyl, n-C18:1) + H2O -> H+ + 1,2-dioctadec-11-enoyl-sn-glycerol 3-phosphate + Phosphatidylglycerol (dioctadec-11-enoyl, n-C18:1)  (periplasm)
   MetaNetX MNXR96780

130. Apolipoprotein N acyltransferase  phosphatidylglycerol  periplasm
   Applipoprotein + Phosphatidylglycerol (dioctadec-11-enoyl, n-C18:1) -> 2-Acyl-sn-glycero-3-phosphoglycerol (n-C18:1) + Lipoprotein acylated C181  (periplasm)
   Genes: lnt [PP_4790] and PP_5226

131. 2-Acyl-sn-glycero-3-phosphoglycerol (n-C18:1) transporter via facilitated diffusion (periplasm)
   2-Acyl-sn-glycero-3-phosphoglycerol (n-C18:1) [periplasm] -> 2-Acyl-sn-glycero-3-phosphoglycerol (n-C18:1) [cytosol]
   Genes: PP_1700
   MetaNetX MNXR94770

132. 2 acyl acyl carrier protein glycerophospho glycerol acyltransferase  n C160
   2-Acyl-sn-glycero-3-phosphoglycerol (n-C18:1) + Cis-octadec-11-enoyl-[acyl-carrier protein] (n-C18:1) -> Acyl carrier protein + Phosphatidylglycerol (dioctadec-11-enoyl, n-C18:1)  (cytosol)
   Genes: PP_1700

133. Phospholipase A1  phosphatidylglycerol  n C181   periplasm
   H2O + Phosphatidylglycerol (dioctadec-11-enoyl, n-C18:1) -> 2-Acyl-sn-glycero-3-phosphoglycerol (n-C18:1) + H+ + Vaccenic acid  (periplasm)

134. Phospholipase A2  phosphatidylglycerol  n C181   periplasm
   H2O + Phosphatidylglycerol (dioctadec-11-enoyl, n-C18:1) -> 1-Acyl-sn-glycero-3-phosphoglycerol (n-C18:1) + H+ + Vaccenic acid  (periplasm)

135. Lysophospholipase L1  2 acylglycerophosphoglycerol  n C181   periplasm
   1-Acyl-sn-glycero-3-phosphoglycerol (n-C18:1) + H2O -> Glycerophosphoglycerol + H+ + Vaccenic acid  (periplasm)
   Genes: tesA [PP_2318]

136. Phosphatidylglycerol phosphate phosphatase (periplasm, n-C14:0)
   H2O + Phosphatidylglycerophosphate (ditetradecanoyl, n-C14:0) -> Phosphatidylglycerol (ditetradecanoyl, n-C14:0) + Phosphate  (periplasm)
   Genes: pgpA [PP_0520]
   MetaNetX MNXR102561

137. Phosphatidylglycerol phosphate phosphatase (periplasm, n-C14:1)
   H2O + Phosphatidylglycerophosphate (ditetradec-7-enoyl, n-C14:1) -> Phosphatidylglycerol (ditetradec-7-enoyl, n-C14:1) + Phosphate  (periplasm)
   Genes: pgpA [PP_0520]
   MetaNetX MNXR102562

138. Phosphatidylglycerol phosphate phosphatase (periplasm, n-C16:0), EC 3.1.3.27
   H2O + Phosphatidylglycerophosphate (dihexadecanoyl, n-C16:0) -> Phosphatidylglycerol (dihexadecanoyl, n-C16:0) + Phosphate  (periplasm)
   Genes: pgpA [PP_0520]
   MetaNetX MNXR102563

139. Phosphatidylglycerol phosphate phosphatase (periplasm, n-C16:1), EC 3.1.3.27
   H2O + Phosphatidylglycerophosphate (dihexadec-9-enoyl, n-C16:1) -> Phosphatidylglycerol (dihexadec-9-enoyl, n-C16:1) + Phosphate  (periplasm)
   Genes: pgpA [PP_0520]
   MetaNetX MNXR102565

140. Phosphatidylglycerol phosphate phosphatase (periplasm, n-C18:0), EC 3.1.3.27
   H2O + Phosphatidylglycerophosphate (dioctadecanoyl, n-C18:0) -> Phosphatidylglycerol (dioctadecanoyl, n-C18:0) + Phosphate  (periplasm)
   Genes: pgpA [PP_0520]
   MetaNetX MNXR102566

141. Phosphatidylglycerol phosphate phosphatase (periplasm, n-C18:1), EC 3.1.3.27
   H2O + Phosphatidylglycerophosphate (dioctadec-11-enoyl, n-C18:1) -> Phosphatidylglycerol (dioctadec-11-enoyl, n-C18:1) + Phosphate  (periplasm)
   Genes: pgpA [PP_0520]
   MetaNetX MNXR102567

142. Phospholipase A1 (phosphatidylethanolamine, n-C16:0) (periplasm), EC 3.1.1.32
   H2O + Phosphatidylethanolamine (dihexadecanoyl, n-C16:0) -> 2-Acyl-sn-glycero-3-phosphoethanolamine (n-C16:0) + H+ + Hexadecanoate (n-C16:0)  (periplasm)
   MetaNetX MNXR102977

143. Phospholipase A1 (phosphatidylethanolamine, n-C16:1) (periplasm)
   H2O + Phosphatidylethanolamine (dihexadec-9enoyl, n-C16:1) -> 2-Acyl-sn-glycero-3-phosphoethanolamine (n-C16:1) + H+ + Hexadecenoate (n-C16:1)  (periplasm)
   MetaNetX MNXR102978

144. Phospholipase A1 (phosphatidylethanolamine, n-C18:0) (periplasm), EC 3.1.1.32
   H2O + Phosphatidylethanolamine (dioctadecanoyl, n-C18:0) -> 2-Acyl-sn-glycero-3-phosphoethanolamine (n-C18:0) + H+ + Octadecanoate (n-C18:0)  (periplasm)
   MetaNetX MNXR102979

145. Phospholipase A1  phosphatidylethanolamine  n C181   periplasm
   H2O + Phosphatidylethanolamine (dioctadec-11-enoyl, n-C18:1) -> 2-Acyl-sn-glycero-3-phosphoethanolamine (n-C18:1) + H+ + Vaccenic acid  (periplasm)

146. Phospholipase A2 (phosphatidylethanolamine, n-C16:0) (periplasm)
   H2O + Phosphatidylethanolamine (dihexadecanoyl, n-C16:0) -> 1-Acyl-sn-glycero-3-phosphoethanolamine (n-C16:0) + H+ + Hexadecanoate (n-C16:0)  (periplasm)
   MetaNetX MNXR102999

147. Lysophospholipase L1 (2-acylglycerophosphoethanolamine, n-C16:0) (periplasm)
   1-Acyl-sn-glycero-3-phosphoethanolamine (n-C16:0) + H2O -> Sn-Glycero-3-phosphoethanolamine + H+ + Hexadecanoate (n-C16:0)  (periplasm)
   Genes: tesA [PP_2318]
   Rhea 40891, 40893; MetaNetX MNXR101151

148. Phospholipase A2 (phosphatidylethanolamine, n-C16:1) (periplasm)
   H2O + Phosphatidylethanolamine (dihexadec-9enoyl, n-C16:1) -> 1-Acyl-sn-glycero-3-phosphoethanolamine (n-C16:1) + H+ + Hexadecenoate (n-C16:1)  (periplasm)
   MetaNetX MNXR103000

149. Lysophospholipase L1 (2-acylglycerophosphoethanolamine, n-C16:1) (periplasm)
   1-Acyl-sn-glycero-3-phosphoethanolamine (n-C16:1) + H2O -> Sn-Glycero-3-phosphoethanolamine + H+ + Hexadecenoate (n-C16:1)  (periplasm)
   Genes: tesA [PP_2318]
   MetaNetX MNXR101152

150. Phospholipase A2 (phosphatidylethanolamine, n-C18:0) (periplasm)
   H2O + Phosphatidylethanolamine (dioctadecanoyl, n-C18:0) -> 1-Acyl-sn-glycero-3-phosphoethanolamine (n-C18:0) + H+ + Octadecanoate (n-C18:0)  (periplasm)
   MetaNetX MNXR143296

151. Lysophospholipase L1 (2-acylglycerophosphoethanolamine, n-C18:0) (periplasm)
   1-Acyl-sn-glycero-3-phosphoethanolamine (n-C18:0) + H2O -> Sn-Glycero-3-phosphoethanolamine + H+ + Octadecanoate (n-C18:0)  (periplasm)
   Genes: tesA [PP_2318]
   MetaNetX MNXR143196

152. Phospholipase A2  phosphatidylethanolamine  n C181   periplasm
   H2O + Phosphatidylethanolamine (dioctadec-11-enoyl, n-C18:1) -> 1-Acyl-sn-glycero-3-phosphoethanolamine (n-C18:1) + H+ + Vaccenic acid  (periplasm)

153. Lysophospholipase L1  2 acylglycerophosphoethanolamine  n C181   periplasm
   1-Acyl-sn-glycero-3-phosphoethanolamine (n-C18:1) + H2O -> Sn-Glycero-3-phosphoethanolamine + H+ + Vaccenic acid  (periplasm)
   Genes: tesA [PP_2318]

154. Choline phosphate phosphatase, EC 3.1.3.75
   Choline phosphate + H2O -> Choline + Phosphate  (cytosol)
   Genes: pchP [PP_5130]
   Rhea 10493, 10494; KEGG R06871; MetaNetX MNXR96685

155. Ethanolamine phosphate phosphatase, EC 3.1.3.75
   Ethanolamine phosphate + H2O -> Ethanolamine + Phosphate  (cytosol)
   Genes: pchP [PP_5130]
   Rhea 16092, 16090; KEGG R06870; MetaNetX MNXR97976

Subsystem: Glycerophospholipid Metabolism